Circadian Rhythms in Major Plant Metabolic and Signaling Pathways
Role of Circadian Rhythms in Major Plant Metabolic and Signaling Pathways. Ajila Venkat, et al. Front Plant Sci. 2022;13:836244. PMC9019581, F2

It is a diagrammatic representation of the circadian rhythm for providing a clear idea on the same. It has three different stages, such as (i) input pathway that contains light and temperature, which is then followed by (ii) central oscillator, in the presence of photoreceptors, such as PHY and CRY; further leading to the (iii) output pathway, which consists of many different physiological and developmental processes, such as (A) protein phosphorylation, (B) gene expression, (C) flowering, (D) petal opening, (E) cotyledon and leaf movement, (F) stomatal opening, (G) chloroplast, (H) calcium levels, and (I) biotic and abiotic stress. All these processes indicate the step-by-step variations that take place in every plant during the changes in photoperiodic rhythm.
